Cisplatin (part 15 of 34)
Homo sapiens, Comparative Toxicogenomics Database, MeSH D002945

- [Cisplatin co-treated with jinfukang] results in decreased expression of LMOD1 mRNA (PMID 27392435)
- [Cisplatin co-treated with jinfukang] results in increased expression of LMTK3 mRNA (PMID 27392435)
- [Cisplatin co-treated with jinfukang] results in decreased expression of LONRF2 mRNA (PMID 27392435)
- [Cisplatin co-treated with jinfukang] results in decreased expression of LONRF3 mRNA (PMID 27392435)
- [Cisplatin co-treated with Paclitaxel] results in decreased expression of LOX mRNA (PMID 20705681)
- [Cisplatin co-treated with jinfukang] results in increased expression of LPCAT3 mRNA (PMID 27392435)
- [Cisplatin co-treated with jinfukang] results in increased expression of LPCAT4 mRNA (PMID 27392435)
- [Cisplatin co-treated with jinfukang] results in increased expression of LPIN3 mRNA (PMID 27392435)
- [Cisplatin co-treated with jinfukang] results in decreased expression of LPP mRNA (PMID 27392435)
- [Cisplatin co-treated with jinfukang] results in increased expression of LRATD2 mRNA (PMID 27392435)
- [Cisplatin co-treated with jinfukang] results in decreased expression of LRBA mRNA (PMID 27392435)
- [Piroxicam co-treated with Cisplatin] results in increased expression of LRBA mRNA (PMID 21858171)
- [Cisplatin co-treated with jinfukang] results in decreased expression of LRCH1 mRNA (PMID 27392435)
- [Cisplatin co-treated with jinfukang] results in increased expression of LRFN1 mRNA (PMID 27392435)
- [Cisplatin co-treated with jinfukang] results in decreased expression of LRGUK mRNA (PMID 27392435)
- [Cisplatin co-treated with jinfukang] results in decreased expression of LRIG1 mRNA (PMID 27392435)
- LRIG1 protein results in increased susceptibility to Cisplatin (PMID 21431282)
- [Cisplatin co-treated with jinfukang] results in increased expression of LRP1 mRNA (PMID 27392435)
- tanshinone inhibits the reaction [Cisplatin results in increased expression of LRP1 mRNA] (PMID 21165580)
- [Cisplatin co-treated with jinfukang] results in increased expression of LRP10 mRNA (PMID 27392435)
- [Cisplatin co-treated with jinfukang] results in increased expression of LRP4 mRNA (PMID 27392435)
- [Cisplatin co-treated with Paclitaxel] results in decreased expression of LRP5 mRNA (PMID 20705681)
- [Cisplatin co-treated with jinfukang] results in increased expression of LRP8 mRNA (PMID 27392435)
- [Cisplatin co-treated with jinfukang] results in increased expression of LRRC20 mRNA (PMID 27392435)
- [Cisplatin co-treated with jinfukang] results in increased expression of LRRC28 mRNA (PMID 27392435)
- [Cisplatin co-treated with jinfukang] results in increased expression of LRRC45 mRNA (PMID 27392435)
- [Cisplatin co-treated with jinfukang] results in decreased expression of LRRC59 mRNA (PMID 27392435)
- [Cisplatin co-treated with jinfukang] results in decreased expression of LRRC66 mRNA (PMID 27392435)
- [Cisplatin co-treated with jinfukang] results in decreased expression of LRRC75A mRNA (PMID 27392435)
- [Cisplatin co-treated with jinfukang] results in increased expression of LRRC75B mRNA (PMID 27392435)
- [Cisplatin co-treated with jinfukang] results in decreased expression of LRRC8C mRNA (PMID 27392435)
- [Cisplatin co-treated with jinfukang] results in decreased expression of LRRIQ1 mRNA (PMID 27392435)
- [Cisplatin co-treated with jinfukang] results in decreased expression of LRRK2 mRNA (PMID 27392435)
- [Cisplatin co-treated with jinfukang] results in decreased expression of LSG1 mRNA (PMID 27392435)
- [Cisplatin co-treated with jinfukang] results in decreased expression of LSM11 mRNA (PMID 27392435)
- [Cisplatin co-treated with jinfukang] results in decreased expression of LSM6 mRNA (PMID 27392435)
- [Cisplatin co-treated with jinfukang] results in decreased expression of LSMEM1 mRNA (PMID 27392435)
- [Cisplatin co-treated with jinfukang] results in increased expression of LSP1 mRNA (PMID 27392435)
- [Cisplatin co-treated with jinfukang] results in increased expression of LSS mRNA (PMID 27392435)
- [Cisplatin co-treated with jinfukang] results in decreased expression of LTA mRNA (PMID 27392435)
- [Cisplatin co-treated with jinfukang] results in increased expression of LTA4H mRNA (PMID 27392435)
- [Cisplatin co-treated with jinfukang] results in decreased expression of LTBP1 mRNA (PMID 27392435)
- LTBP1 protein affects the susceptibility to Cisplatin (PMID 16217747)
- Cisplatin promotes the reaction [jinfukang results in increased expression of LTBR mRNA] (PMID 27392435)
- jinfukang promotes the reaction [Cisplatin results in increased expression of LTBR mRNA] (PMID 27392435)
- [Cisplatin co-treated with jinfukang] results in decreased expression of LTN1 mRNA (PMID 27392435)
- [Cisplatin co-treated with Paclitaxel] affects the expression of LUM mRNA (PMID 20705681)
- LUM mRNA results in decreased susceptibility to Cisplatin (PMID 25199881)
- [Cisplatin co-treated with jinfukang] results in increased expression of LY6E mRNA (PMID 27392435)
- [Cisplatin co-treated with jinfukang] results in decreased expression of LY6G5C mRNA (PMID 27392435)
- [Cisplatin co-treated with jinfukang] results in decreased expression of LY6G6C mRNA (PMID 27392435)
- [Cisplatin co-treated with jinfukang] results in increased expression of LYNX1 mRNA (PMID 27392435)
- [Cisplatin co-treated with jinfukang] results in decreased expression of LYPD1 mRNA (PMID 27392435)
- [Cisplatin co-treated with jinfukang] results in increased expression of LYPLA2 mRNA (PMID 27392435)
- [Cisplatin co-treated with jinfukang] results in increased expression of LYRM9 mRNA (PMID 27392435)
- [Cisplatin co-treated with jinfukang] results in increased expression of LYSMD2 mRNA (PMID 27392435)
- [Cisplatin co-treated with jinfukang] results in increased expression of LYSMD4 mRNA (PMID 27392435)
- [Cisplatin co-treated with jinfukang] results in decreased expression of LYST mRNA (PMID 27392435)
- [Cisplatin co-treated with jinfukang] results in increased expression of LZTS2 mRNA (PMID 27392435)
- [Cisplatin co-treated with jinfukang] results in increased expression of LZTS3 mRNA (PMID 27392435)
- [Cisplatin co-treated with jinfukang] results in increased expression of MACF1 mRNA (PMID 27392435)
- MACF1 protein affects the susceptibility to Cisplatin (PMID 16217747)
- [Cisplatin co-treated with jinfukang] results in increased expression of MACROD1 mRNA (PMID 27392435)
- [Cisplatin co-treated with jinfukang] results in increased expression of MAFA mRNA (PMID 27392435)
- Cisplatin affects the reaction [Azacitidine results in increased expression of MAFB mRNA] (PMID 36336710)
- [Cisplatin co-treated with jinfukang] results in increased expression of MAFB mRNA (PMID 27392435)
- [Cisplatin co-treated with jinfukang] results in decreased expression of MAFF mRNA (PMID 27392435)
- [Cisplatin co-treated with jinfukang] results in decreased expression of MAFK mRNA (PMID 27392435)
- [[MIR34A binds to MAGEA12 3' UTR] which results in decreased expression of MAGEA12 protein] which results in increased susceptibility to Cisplatin (PMID 21177782, 21177782)
- [[MIR34A binds to MAGEA3 3' UTR] which results in decreased expression of MAGEA3 protein] which results in increased susceptibility to Cisplatin (PMID 21177782, 21177782)
- [[MIR34A binds to MAGEA6 3' UTR] which results in decreased expression of MAGEA6 protein] which results in increased susceptibility to Cisplatin (PMID 21177782, 21177782)
- [Cisplatin co-treated with jinfukang] results in increased expression of MAGEB6 mRNA (PMID 27392435)
- Cisplatin promotes the reaction [jinfukang results in increased expression of MAGED1 mRNA] (PMID 27392435)
- jinfukang promotes the reaction [Cisplatin results in increased expression of MAGED1 mRNA] (PMID 27392435)
- [Cisplatin co-treated with jinfukang] results in increased expression of MAGED2 mRNA (PMID 27392435)
- MAGED2 protein affects the susceptibility to Cisplatin (PMID 16217747)
- [Cisplatin co-treated with jinfukang] results in increased expression of MAGEE1 mRNA (PMID 27392435)
- Cisplatin promotes the reaction [jinfukang results in increased expression of MAGEH1 mRNA] (PMID 27392435)
- jinfukang promotes the reaction [Cisplatin results in increased expression of MAGEH1 mRNA] (PMID 27392435)
- [Cisplatin co-treated with jinfukang] results in decreased expression of MAGI1 mRNA (PMID 27392435)
- [Cisplatin co-treated with jinfukang] results in decreased expression of MAGI3 mRNA (PMID 27392435)
- MAL protein affects the susceptibility to Cisplatin (PMID 16217747)
- [Cisplatin co-treated with jinfukang] results in decreased expression of MAML2 mRNA (PMID 27392435)
- [Cisplatin co-treated with jinfukang] results in decreased expression of MAMLD1 mRNA (PMID 27392435)
- [Cisplatin co-treated with jinfukang] results in increased expression of MAMSTR mRNA (PMID 27392435)
- [Cisplatin co-treated with jinfukang] results in increased expression of MAN1B1 mRNA (PMID 27392435)
- [Cisplatin co-treated with jinfukang] results in decreased expression of MAN2A1 mRNA (PMID 27392435)
- [Cisplatin co-treated with jinfukang] results in increased expression of MAN2B1 mRNA (PMID 27392435)
- [Cisplatin co-treated with jinfukang] results in increased expression of MANCR mRNA (PMID 27392435)
- Cisplatin inhibits the reaction [Piroxicam results in decreased expression of MANF mRNA] (PMID 21858171)
- [Cisplatin co-treated with jinfukang] results in increased expression of MANSC1 mRNA (PMID 27392435)
- [Cisplatin co-treated with jinfukang] results in increased expression of MAOA mRNA (PMID 27392435)
- sarpogrelate inhibits the reaction [Cisplatin results in increased expression of MAOA protein] (PMID 34560070)
- [Cisplatin results in decreased susceptibility to Cisplatin] which results in increased expression of MAP1LC3A mRNA (PMID 30871063)
- [Berberine co-treated with Cisplatin] results in increased lipidation of MAP1LC3B protein (PMID 36070022)
- Cisplatin promotes the reaction [Oleanolic Acid results in increased expression of MAP1LC3B protein] (PMID 31306688)
- [Cisplatin results in increased phosphorylation of TP63 protein alternative form] which results in increased expression of MAP1LC3B protein (PMID 21191146)
- Oleanolic Acid promotes the reaction [Cisplatin results in increased expression of MAP1LC3B protein] (PMID 31306688)
- STK11 protein promotes the reaction [[Cisplatin results in increased phosphorylation of TP63 protein alternative form] which results in increased expression of MAP1LC3B protein] (PMID 21191146)
- [Cisplatin co-treated with jinfukang] results in decreased expression of MAP1LC3B2 mRNA (PMID 27392435)
- [Cisplatin co-treated with Quercetin] results in increased expression of MAP2K1 mRNA (PMID 27514524)
- MAP2K1 protein results in decreased susceptibility to [Cisplatin co-treated with Fluorouracil] (PMID 21444628)
- [U 0126 results in decreased activity of MAP2K1 protein] results in increased susceptibility to [Fluorouracil co-treated with Cisplatin] (PMID 21444628)
- MAP2K2 protein results in decreased susceptibility to [Cisplatin co-treated with Fluorouracil] (PMID 21444628)
- MAP2K2 results in decreased susceptibility to Cisplatin (PMID 21849418)
- [U 0126 results in decreased activity of MAP2K2 protein] results in increased susceptibility to [Fluorouracil co-treated with Cisplatin] (PMID 21444628)
- [Cisplatin co-treated with jinfukang] results in decreased expression of MAP2K3 mRNA (PMID 27392435)
- MAP2K3 results in increased susceptibility to Cisplatin (PMID 22164285)
- [Cisplatin co-treated with Quercetin] results in increased expression of MAP2K4 mRNA (PMID 27514524)
- Cisplatin promotes the reaction [jinfukang results in increased expression of MAP2K6 mRNA] (PMID 27392435)
- jinfukang promotes the reaction [Cisplatin results in increased expression of MAP2K6 mRNA] (PMID 27392435)
- MAP2K6 protein affects the susceptibility to Cisplatin (PMID 16217747)
- [Cisplatin co-treated with jinfukang] results in increased expression of MAP3K12 mRNA (PMID 27392435)
- [Cisplatin co-treated with jinfukang] results in decreased expression of MAP3K14 mRNA (PMID 27392435)
- [Cisplatin co-treated with jinfukang] results in increased expression of MAP3K14-AS1 mRNA (PMID 27392435)
- [Cisplatin co-treated with jinfukang] results in decreased expression of MAP3K2 mRNA (PMID 27392435)
- Cisplatin promotes the reaction [jinfukang results in decreased expression of MAP3K20 mRNA] (PMID 27392435)
- jinfukang promotes the reaction [Cisplatin results in decreased expression of MAP3K20 mRNA] (PMID 27392435)
- [Cisplatin co-treated with Quercetin] results in increased expression of MAP3K4 mRNA (PMID 27514524)
- [Cisplatin co-treated with jinfukang] results in decreased expression of MAP3K5 mRNA (PMID 27392435)
- [Cisplatin co-treated with jinfukang] results in increased expression of MAP3K6 mRNA (PMID 27392435)
- [Cisplatin co-treated with jinfukang] results in increased expression of MAP3K8 mRNA (PMID 27392435)
- [Cisplatin co-treated with jinfukang] results in increased expression of MAP4K1 mRNA (PMID 27392435)
- [Cisplatin co-treated with jinfukang] results in increased expression of MAP4K2 mRNA (PMID 27392435)
- [Cisplatin co-treated with jinfukang] results in increased expression of MAP6D1 mRNA (PMID 27392435)
- [Cisplatin co-treated with jinfukang] results in decreased expression of MAP7 mRNA (PMID 27392435)
- [Cisplatin co-treated with jinfukang] results in increased expression of MAP7D2 mRNA (PMID 27392435)
- [Cisplatin co-treated with jinfukang] results in decreased expression of MAP7D3 mRNA (PMID 27392435)
- [Cisplatin co-treated with jinfukang] results in increased expression of MAPDA mRNA (PMID 27392435)
- 2-(2-amino-3-methoxyphenyl)-4H-1-benzopyran-4-one inhibits the reaction [Cisplatin results in increased phosphorylation of and results in increased activity of MAPK1 protein] (PMID 12663670)
- 2-(2-amino-3-methoxyphenyl)-4H-1-benzopyran-4-one inhibits the reaction [Cisplatin results in increased phosphorylation of MAPK1 protein] (PMID 15843040)
- 4-(4-fluorophenyl)-2-(4-hydroxyphenyl)-5-(4-pyridyl)imidazole promotes the reaction [Cisplatin results in increased phosphorylation of and results in increased activity of MAPK1 protein] (PMID 12663670)
- astilbin inhibits the reaction [Cisplatin results in increased phosphorylation of MAPK1 protein] (PMID 29471006)
- [chrysin co-treated with Cisplatin] results in increased phosphorylation of MAPK1 protein (PMID 25770930)
- [Cisplatin co-treated with Quercetin] results in decreased phosphorylation of MAPK1 protein (PMID 27514524)
- [Cisplatin results in decreased susceptibility to Cisplatin] which results in decreased phosphorylation of MAPK1 protein (PMID 21130731)
- Cisplatin results in increased phosphorylation of and results in increased activity of MAPK1 protein (PMID 12663670, 21618587, 21996734)
- [Curcumin results in decreased activity of MAPK1 protein] which results in increased susceptibility to Cisplatin (PMID 21493726)
- Fluorouracil inhibits the reaction [Cisplatin results in increased phosphorylation of MAPK1 protein] (PMID 21444628)
- hesperetin inhibits the reaction [Cisplatin results in increased phosphorylation of MAPK1 protein] (PMID 31153982)
- mirdametinib inhibits the reaction [Cisplatin results in increased phosphorylation of and results in increased activity of MAPK1 protein] (PMID 21996734)
- Nicotine inhibits the reaction [Cisplatin results in increased activity of MAPK1 protein] (PMID 20106947)
- [Sorafenib co-treated with Cisplatin] results in decreased phosphorylation of MAPK1 protein (PMID 18819900)
- U 0126 analog inhibits the reaction [Cisplatin results in increased phosphorylation of MAPK1 protein] (PMID 15843040)
- U 0126 inhibits the reaction [Cisplatin results in increased activity of MAPK1 protein] (PMID 20106947)
- U 0126 inhibits the reaction [Cisplatin results in increased phosphorylation of and results in increased activity of MAPK1 protein] (PMID 21618587)
- U 0126 inhibits the reaction [Cisplatin results in increased phosphorylation of MAPK1 protein] (PMID 21444628, 21742020)
- [Cisplatin co-treated with jinfukang] results in increased expression of MAPK11 mRNA (PMID 27392435)
- [Cisplatin co-treated with jinfukang] results in increased expression of MAPK12 mRNA (PMID 27392435)
- MAPK15 protein affects the reaction [Cisplatin affects the cleavage of RAD51 protein] (PMID 36425765)
- MAPK15 protein affects the reaction [TNF protein affects the reaction [Cisplatin affects the cleavage of RAD51 protein]] (PMID 36425765)
- MAPK15 protein affects the reaction [TNF protein promotes the reaction [Cisplatin results in increased cleavage of PARP1 protein]] (PMID 36425765)
- MAPK15 protein results in increased susceptibility to Cisplatin (PMID 36425765)
- [Cisplatin co-treated with jinfukang] results in decreased expression of MAPK1IP1L mRNA (PMID 27392435)
- 2-(2-amino-3-methoxyphenyl)-4H-1-benzopyran-4-one inhibits the reaction [Cisplatin results in increased phosphorylation of and results in increased activity of MAPK3 protein] (PMID 12663670)
- 2-(2-amino-3-methoxyphenyl)-4H-1-benzopyran-4-one inhibits the reaction [Cisplatin results in increased phosphorylation of MAPK3 protein] (PMID 15843040)
- 4-(4-fluorophenyl)-2-(4-hydroxyphenyl)-5-(4-pyridyl)imidazole promotes the reaction [Cisplatin results in increased phosphorylation of and results in increased activity of MAPK3 protein] (PMID 12663670)
- astilbin inhibits the reaction [Cisplatin results in increased phosphorylation of MAPK3 protein] (PMID 29471006)
- [chrysin co-treated with Cisplatin] results in increased phosphorylation of MAPK3 protein (PMID 25770930)
- [Cisplatin co-treated with Quercetin] results in decreased phosphorylation of MAPK3 protein (PMID 27514524)
- [Cisplatin results in decreased susceptibility to Cisplatin] which results in decreased phosphorylation of MAPK3 protein (PMID 21130731)
- Cisplatin results in increased phosphorylation of and results in increased activity of MAPK3 protein (PMID 12663670, 21618587, 21996734)
- [Curcumin results in decreased activity of MAPK3 protein] which results in increased susceptibility to Cisplatin (PMID 21493726)
- Fluorouracil inhibits the reaction [Cisplatin results in increased phosphorylation of MAPK3 protein] (PMID 21444628)
- hesperetin inhibits the reaction [Cisplatin results in increased phosphorylation of MAPK3 protein] (PMID 31153982)
- mirdametinib inhibits the reaction [Cisplatin results in increased phosphorylation of and results in increased activity of MAPK3 protein] (PMID 21996734)
- Nicotine inhibits the reaction [Cisplatin results in increased activity of MAPK3 protein] (PMID 20106947)
- [Sorafenib co-treated with Cisplatin] results in decreased phosphorylation of MAPK3 protein (PMID 18819900)
- U 0126 analog inhibits the reaction [Cisplatin results in increased phosphorylation of MAPK3 protein] (PMID 15843040)
- U 0126 inhibits the reaction [Cisplatin results in increased activity of MAPK3 protein] (PMID 20106947)
- U 0126 inhibits the reaction [Cisplatin results in increased phosphorylation of MAPK3 protein] (PMID 21444628, 21742020)
- [BIX 02188 results in decreased activity of MAPK7] which results in increased susceptibility to Cisplatin (PMID 22008504)
- MAPK7 results in decreased susceptibility to Cisplatin (PMID 22008504)
- Acetylcysteine inhibits the reaction [[Berberine co-treated with Cisplatin] results in increased phosphorylation of MAPK8 protein] (PMID 36070022)
- Acetylcysteine inhibits the reaction [Cisplatin results in increased phosphorylation of MAPK8 protein] (PMID 30550853)
- [Berberine co-treated with Cisplatin] results in increased phosphorylation of MAPK8 protein (PMID 36070022)
- [Cisplatin co-treated with 2,5,7,8-tetramethyl-2R-(4R,8R,12-trimethyltridecyl)chroman-6-yloxy acetic acid] results in increased phosphorylation of MAPK8 protein (PMID 21214929)
- [Cisplatin co-treated with hesperetin] results in decreased phosphorylation of MAPK8 protein (PMID 31153982)
- Cisplatin results in increased phosphorylation of and results in increased activity of MAPK8 protein (PMID 11592233)
- [fangchinoline co-treated with Cisplatin] results in increased phosphorylation of MAPK8 protein (PMID 37689368)
- Nicotine inhibits the reaction [Cisplatin results in increased phosphorylation of and results in increased activity of MAPK8 protein] (PMID 11592233)
- rosamultin inhibits the reaction [Cisplatin results in increased phosphorylation of MAPK8 protein] (PMID 34533242)
- TRAF2 protein affects the reaction [Cisplatin results in increased phosphorylation of MAPK8 protein] (PMID 32238696)
- [Cisplatin co-treated with jinfukang] results in decreased expression of MAPK8IP1 mRNA (PMID 27392435)
- [Cisplatin co-treated with Quercetin] results in increased expression of MAPK8IP2 mRNA (PMID 27514524)
- [Cisplatin co-treated with 2,5,7,8-tetramethyl-2R-(4R,8R,12-trimethyltridecyl)chroman-6-yloxy acetic acid] results in increased phosphorylation of MAPK9 protein (PMID 21214929)
- [Cisplatin co-treated with jinfukang] results in increased expression of MAPKAPK3 mRNA (PMID 27392435)
- [Cisplatin co-treated with jinfukang] results in increased expression of MAPKBP1 mRNA (PMID 27392435)
- [Cisplatin co-treated with jinfukang] results in increased expression of MARCHF1 mRNA (PMID 27392435)
- [Cisplatin co-treated with jinfukang] results in increased expression of MARCHF2 mRNA (PMID 27392435)
- [Cisplatin co-treated with jinfukang] results in decreased expression of MARCHF4 mRNA (PMID 27392435)
- [Cisplatin co-treated with jinfukang] results in increased expression of MARCHF8 mRNA (PMID 27392435)
- [Cisplatin co-treated with jinfukang] results in increased expression of MARCO mRNA (PMID 27392435)
- [Cisplatin co-treated with jinfukang] results in decreased expression of MARK1 mRNA (PMID 27392435)
- Cisplatin inhibits the reaction [Piroxicam results in decreased expression of MARS1 mRNA] (PMID 21858171)
- [Cisplatin co-treated with jinfukang] results in increased expression of MARVELD1 mRNA (PMID 27392435)
- MARVELD1 protein results in increased susceptibility to Cisplatin (PMID 27447558)
- [Cisplatin co-treated with jinfukang] results in increased expression of MAST3 mRNA (PMID 27392435)
- [Cisplatin co-treated with jinfukang] results in increased expression of MAST4 mRNA (PMID 27392435)
- [Cisplatin co-treated with Panobinostat] affects the expression of MAT1A mRNA (PMID 21791302)
- [Cisplatin co-treated with jinfukang] results in increased expression of MAT2A mRNA (PMID 27392435)
- [Cisplatin co-treated with jinfukang] results in decreased expression of MATCAP2 mRNA (PMID 27392435)
- [Cisplatin co-treated with Paclitaxel] results in decreased expression of MATK mRNA (PMID 20705681)
- [Cisplatin co-treated with Paclitaxel] results in decreased expression of MATN2 mRNA (PMID 20705681)
- MATN2 mRNA results in decreased susceptibility to Cisplatin (PMID 25199881)
- [Cisplatin co-treated with jinfukang] results in decreased expression of MB21D2 mRNA (PMID 27392435)
- [Cisplatin co-treated with jinfukang] results in decreased expression of MBD5 mRNA (PMID 27392435)
- [Cisplatin co-treated with jinfukang] results in decreased expression of MCAM mRNA (PMID 27392435)
- Cisplatin promotes the reaction [S63845 results in increased expression of MCL1 mRNA] (PMID 37760451)
- [Cisplatin results in decreased susceptibility to Cisplatin] which results in decreased expression of MCL1 protein (PMID 21130731)
- MCL1 protein affects the reaction [Cisplatin results in increased expression of PMAIP1 mRNA] (PMID 37760451)
- MCL1 protein affects the reaction [Cisplatin results in increased expression of TP73 mRNA] (PMID 37760451)
- MCL1 protein results in decreased susceptibility to Cisplatin (PMID 20802529, 21507240)
- Cisplatin inhibits the reaction [Piroxicam results in decreased expression of MCM4 mRNA] (PMID 21858171)
- [Cisplatin co-treated with jinfukang] results in increased expression of MCOLN1 mRNA (PMID 27392435)
- [Cisplatin co-treated with jinfukang] results in decreased expression of MCTP1 mRNA (PMID 27392435)
- [Cisplatin co-treated with jinfukang] results in decreased expression of MCTS2 mRNA (PMID 27392435)
- [Cisplatin co-treated with jinfukang] results in increased expression of MDFIC mRNA (PMID 27392435)
- [Cisplatin co-treated with jinfukang] results in increased expression of MDH1B mRNA (PMID 27392435)
- [Cisplatin co-treated with jinfukang] results in increased expression of MDK mRNA (PMID 27392435)
- [Cisplatin co-treated with eprenetapopt co-treated with Oxygen deficiency] results in increased expression of MDM2 mRNA (PMID 29690507)
- [Cisplatin co-treated with eprenetapopt] results in increased expression of MDM2 mRNA (PMID 29690507)
- Cisplatin promotes the reaction [TP53 protein binds to MDM2 promoter] (PMID 21552291)
- Cisplatin promotes the reaction [TP53 protein results in increased expression of MDM2] (PMID 21552291)
- Cisplatin results in increased activity of and results in increased expression of MDM2 protein (PMID 21624110)
- MDM2 protein promotes the reaction [Cisplatin results in increased expression of MDM2 protein] (PMID 32856486)
- nutlin 3 promotes the reaction [Cisplatin results in increased activity of and results in increased expression of MDM2 protein] (PMID 21624110)
- TP53 affects the reaction [Cisplatin results in increased activity of and results in increased expression of MDM2 protein] (PMID 21624110)
- TP53 affects the reaction [nutlin 3 promotes the reaction [Cisplatin results in increased activity of and results in increased expression of MDM2 protein]] (PMID 21624110)
- [TP53 protein binds to MDM2 protein] which results in decreased susceptibility to Cisplatin (PMID 21509038)
- [Cisplatin co-treated with jinfukang] results in increased expression of MDP1 mRNA (PMID 27392435)
- [Cisplatin co-treated with jinfukang] results in decreased expression of ME3 mRNA (PMID 27392435)
- Cisplatin promotes the reaction [NR1I2 protein binds to MED1 protein] (PMID 15650019)
- [Cisplatin co-treated with jinfukang] results in decreased expression of MED10 mRNA (PMID 27392435)
- [Cisplatin co-treated with jinfukang] results in decreased expression of MED12L mRNA (PMID 27392435)
- [Cisplatin co-treated with jinfukang] results in decreased expression of MED15 mRNA (PMID 27392435)
- MED21 protein affects the susceptibility to Cisplatin (PMID 16217747)
- [Cisplatin co-treated with jinfukang] results in increased expression of MED22 mRNA (PMID 27392435)
- [Cisplatin co-treated with jinfukang] results in decreased expression of MED27 mRNA (PMID 27392435)
- [Piroxicam co-treated with Cisplatin] results in decreased expression of MED27 mRNA (PMID 21858171)
- [Cisplatin co-treated with jinfukang] results in decreased expression of MED30 mRNA (PMID 27392435)
- [Cisplatin co-treated with jinfukang] results in increased expression of MEGF6 mRNA (PMID 27392435)
- [Cisplatin co-treated with jinfukang] results in increased expression of MEIOC mRNA (PMID 27392435)
- [Cisplatin co-treated with jinfukang] results in decreased expression of MEIS1 mRNA (PMID 27392435)
- [Cisplatin co-treated with jinfukang] results in increased expression of MERTK mRNA (PMID 27392435)
- [Cisplatin co-treated with jinfukang] results in increased expression of MESP1 mRNA (PMID 27392435)
- MEST protein affects the susceptibility to Cisplatin (PMID 16217747)
- Cisplatin promotes the reaction [5-((2,6-dichlorobenzyl)sulfonyl)-3-((3,5-dimethyl-4-((2-(pyrrolidin-1-ylmethyl)pyrrolidin-1-yl)carbonyl)-1H-pyrrol-2-yl)methylene)-1,3-dihydro-2H-indol-2-one results in decreased phosphorylation of MET protein] (PMID 20661229)
- [Cisplatin co-treated with jinfukang] results in decreased expression of METTL16 mRNA (PMID 27392435)
- [Cisplatin co-treated with jinfukang] results in increased expression of METTL26 mRNA (PMID 27392435)
- [Cisplatin co-treated with jinfukang] results in increased expression of METTL27 mRNA (PMID 27392435)
- METTL6 results in increased susceptibility to Cisplatin (PMID 21775533)
- [Cisplatin co-treated with jinfukang] results in increased expression of METTL8 mRNA (PMID 27392435)
- [Cisplatin co-treated with jinfukang] results in decreased expression of MFAP4 mRNA (PMID 27392435)
- [Cisplatin co-treated with Paclitaxel] results in decreased expression of MFAP5 mRNA (PMID 20705681)
- MFGE8 protein results in decreased susceptibility to Cisplatin (PMID 21127199)
- MFN1 protein results in decreased susceptibility to Cisplatin (PMID 21160028)
- [Cisplatin co-treated with jinfukang] results in decreased expression of MGAM mRNA (PMID 27392435)
- Cisplatin inhibits the reaction [Piroxicam results in decreased expression of MGAT2 mRNA] (PMID 21858171)
- [Cisplatin co-treated with Panobinostat] affects the expression of MGAT3 mRNA (PMID 21791302)
- MGMT protein results in decreased susceptibility to Cisplatin (PMID 16043385)
- MGST1 protein results in decreased susceptibility to Cisplatin (PMID 20727966)
- [Cisplatin co-treated with jinfukang] results in increased expression of MGST2 mRNA (PMID 27392435)
- [Cisplatin co-treated with jinfukang] results in increased expression of MIB2 mRNA (PMID 27392435)
- [Cisplatin co-treated with jinfukang] results in decreased expression of MICAL2 mRNA (PMID 27392435)
- [Cisplatin co-treated with jinfukang] results in increased expression of MICALL1 mRNA (PMID 27392435)
- [Cisplatin co-treated with jinfukang] results in decreased expression of MID1 mRNA (PMID 27392435)
- [Cisplatin co-treated with jinfukang] results in decreased expression of MIDEAS mRNA (PMID 27392435)
- [Cisplatin co-treated with jinfukang] results in increased expression of MIEF2 mRNA (PMID 27392435)
- [Cisplatin co-treated with jinfukang] results in increased expression of MIEN1 mRNA (PMID 27392435)
- [Cisplatin co-treated with jinfukang] results in increased expression of MIIP mRNA (PMID 27392435)
